L-tryptophan Degradation (MetaCyc pathway class)

ModelSEED biochemistry holds 74 reactions in this class.

Broader classes: Proteinogenic Amino Acid Degradation; Amino Acid Degradation; Degradation/Utilization/Assimilation

Pathways whose reactions all fall in this class (19):
- 2-amino-3-carboxymuconate semialdehyde degradation to 2-hydroxypentadienoate (6 reactions)
- 2-amino-3-carboxymuconate semialdehyde degradation to glutaryl-CoA (7 reactions)
- 2-hydroxypenta-2,4-dienoate degradation (4 reactions)
- anthranilate degradation IV (aerobic) (2 reactions)
- glutaryl-CoA degradation (6 reactions)
- indole-3-acetate biosynthesis VI (bacteria) (3 reactions)
- L-tryptophan degradation I (via anthranilate) (5 reactions)
- L-tryptophan degradation II (via pyruvate) (3 reactions)
- L-tryptophan degradation III (eukaryotic) (20 reactions)
- L-tryptophan degradation IV (via indole-3-lactate) (3 reactions)
- L-tryptophan degradation IX (17 reactions)
- L-tryptophan degradation to 2-amino-3-carboxymuconate semialdehyde (7 reactions)
- L-tryptophan degradation V (side chain pathway) (24 reactions)
- L-tryptophan degradation VI (via tryptamine) (3 reactions)
- L-tryptophan degradation VIII (to tryptophol) (4 reactions)
- L-tryptophan degradation X (mammalian, via tryptamine) (4 reactions)
- L-tryptophan degradation XI (mammalian, via kynurenine) (24 reactions)
- L-tryptophan degradation XII (Geobacillus) (18 reactions)
- L-tryptophan degradation XIII (Stickland reaction) (6 reactions)